PHC2 (Homo sapiens): relations recorded in Comparative Toxicogenomics Database
Pathway Commons computed the links between genes from records about chemicals. Many just mean that two genes share a chemical or a treatment in the cited papers.

PHC2 has its expression controlled by ESR2 [PMID 19059307]; INS [PMID 28628672]; NOG [PMID 27188386].
PHC2 is affected by 17beta-estradiol [PMID 22217510]; 3-isobutyl-1-methyl-7H-xanthine [PMID 28628672]; Aflatoxin B2 alpha [PMID 30157460]; Arsenic [PMID 25304211]; CGP 52608 [PMID 28238834]; FR900359 [PMID 37730182]; N(alpha)-methyl-L-tryptophan [PMID 31054353]; Vitamin E [PMID 19244175]; aflatoxin B1 [PMID 27153756]; benzo[a]pyrene [PMID 27901495]; bisphenol A [PMID 30903817]; bisphenol F [PMID 28628672]; copper(II) sulfate [PMID 19549813]; cyclosporin A [PMID 25562108]; dexamethasone [PMID 28628672]; dorsomorphin [PMID 27188386]; doxorubicin [PMID 29803840]; entinostat [PMID 26272509, 27188386]; formaldehyde [PMID 20655997]; hydralazine [PMID 17183730]; indometacin [PMID 28628672]; lead(0) [PMID 28903495]; norethisterone acetate [PMID 22217510]; ozone [PMID 35430440]; paracetamol [PMID 26690555].
PHC2 is affected by raloxifene hydrochloride [PMID 19059307]; sunitinib [PMID 31533062]; tamoxifen [PMID 19059307]; trichostatin A [PMID 22723015]; triclosan [PMID 30510588]; valproic acid [PMID 17183730, 23179753, 24935251, 25979313, 26272509, 27188386].
PHC2 is in a complex with RORA.